Ortholog: two-component system, LuxR family, secretion system sensor histidine kinase SsrA
KEGG ortholog K14978
Symbol: ssrA

## Pathways
- Two-component system (map02020)
